Dermatophagoides pteronyssinus antigen p 2
Macaca mulatta, Comparative Toxicogenomics Database, MeSH C451163

Interactions in context:
- [Dermatophagoides pteronyssinus antigen p 1 co-treated with Dermatophagoides pteronyssinus antigen p 2] inhibits the reaction [Ozone results in increased expression of CCR3 mRNA] (PMID 28529118)
- [Dermatophagoides pteronyssinus antigen p 1 co-treated with Dermatophagoides pteronyssinus antigen p 2] results in increased expression of CCR3 mRNA (PMID 28529118)
- Ozone inhibits the reaction [[Dermatophagoides pteronyssinus antigen p 1 co-treated with Dermatophagoides pteronyssinus antigen p 2] results in increased expression of CCR3 mRNA] (PMID 28529118)
- [Ozone co-treated with Dermatophagoides pteronyssinus antigen p 1 co-treated with Dermatophagoides pteronyssinus antigen p 2] results in increased expression of FOXP3 mRNA (PMID 28529118)
- [Ozone co-treated with Dermatophagoides pteronyssinus antigen p 1 co-treated with Dermatophagoides pteronyssinus antigen p 2] results in increased expression of IFNG mRNA (PMID 28529118)
- [Dermatophagoides pteronyssinus antigen p 1 co-treated with Dermatophagoides pteronyssinus antigen p 2] inhibits the reaction [Ozone results in increased expression of IL13 mRNA] (PMID 28529118)
- [Dermatophagoides pteronyssinus antigen p 1 co-treated with Dermatophagoides pteronyssinus antigen p 2] promotes the reaction [[Tetradecanoylphorbol Acetate co-treated with Ionomycin] results in increased expression of IL4 mRNA] (PMID 28529118)
- [Dermatophagoides pteronyssinus antigen p 1 co-treated with Dermatophagoides pteronyssinus antigen p 2] results in increased expression of IL6 mRNA (PMID 28529118)

Effects on cell and tissue processes:
- [Ozone co-treated with Dermatophagoides pteronyssinus antigen p 1 co-treated with Dermatophagoides pteronyssinus antigen p 2] results in increased lymphocyte chemotaxis, in Lung (PMID 28529118)
- [Ozone co-treated with Dermatophagoides pteronyssinus antigen p 1 co-treated with Dermatophagoides pteronyssinus antigen p 2] results in decreased positive regulation of macrophage chemotaxis (PMID 28529118)
